MNXR164914: diacylglycerol cholinephosphotransferase

Reaction: CDP-choline + a 1-palmitoyl-2-acyl-sn-glycerol = CMP + a 1-hexadecanoyl-2-acyl-sn-glycero-3-phosphocholine
Not balanced or not checked.
Compounds:
- CDP-choline (MNXM1103046; chebi:58779), C14H25N4O11P2, charge -1, SMILES C[N+](C)(C)CCOP(=O)([O-])OP(=O)([O-])OC[C@H]1O[C@@H](N2C=CC(N)=NC2=O)[C@H](O)[C@@H]1O
- a 1-palmitoyl-2-acyl-sn-glycerol (MNXM743726; metacycM:1-Palmitoyl-2-Acyl-Glycerols), C20H37O5*, charge 0, SMILES [*]C(=O)O[C@@H](CO)COC(=O)CCCCCCCCCCCCCCC
- CMP (MNXM1103302; chebi:60377), C9H12N3O8P, charge -2, SMILES NC1=NC(=O)N([C@@H]2O[C@H](COP(=O)([O-])[O-])[C@@H](O)[C@H]2O)C=C1
- a 1-hexadecanoyl-2-acyl-sn-glycero-3-phosphocholine (MNXM727588; chebi:77369), C25H49NO8P*, charge 0, SMILES [*]C(=O)O[C@H](COC(=O)CCCCCCCCCCCCCCC)COP(=O)([O-])OCC[N+](C)(C)C
EC numbers: 2.7.8.2 (diacylglycerol cholinephosphotransferase)

The same reaction in each source database:
- MetaCyc RXN-20567: CDP-choline + a 1-palmitoyl-2-acyl-sn-glycerol => a 1-palmitoyl-2-acyl-sn-glycero-3-phosphocholine + CMP + H+
